Oxidized Renilla luciferin (cpd02331) in ModelSEED biochemistry

formula C25H21N3O2, charge 0, mass 395.0; SMILES O=C(Cc1ccccc1)Nc1ncc(-c2ccc(O)cc2)nc1Cc1ccccc1; InChIKey GLNOCHFLWSMEDS-UHFFFAOYSA-N

Synonyms: 3-benzyl-5-(4-hydroxyphenyl)-N-(phenylacetyl)pyrazin-2-aminide; Renilla coelenteramide; Renilla oxyluciferin; N-[3-benzyl-5-(4-hydroxyphenyl)pyrazin-2-yl]-2-phenylacetamide; coelenteramide h; excited coelenteramide h monoanion; oxidized Renilla luciferin monoanion

KEGG C03717; MetaCyc OXIDIZED-LUCIFERIN; ChEBI 138275

Formed in:
- O2 + Renilla luciferin <=> CO2 + Oxidized Renilla luciferin + hn (rxn06321, EC 1.13.12.5)
- O2 + Renilla luciferin <=> CO2 + H+ + Oxidized Renilla luciferin + Sulfur-Acceptors (rxn48930)
- coelenterazine h dioxetanone => CO2 + Oxidized Renilla luciferin (rxn53637)